ModE regulon
Agrobacterium tumefaciens str. C58 (Cereon), RegPrecise 3

Biological process: Molybdenum homeostasis
Effector: Molybdate
Regulator family: ModE
Regulator locus tag: Atu2564
Regulog: ModE - Rhizobiales
Regulator type: Transcription factor
Regulation mode: repressor (activator)
Size: 3 genes in 1 operons
Method: comparative genomics reconstruction; positions are relative to the first gene's start codon

Regulated operons:
- modA-modB-modC. Sites: GATATATCCTTGAAAATATAAT at -81 (score 5.1); GTTATATTCATCGGAATACATC at -39 (score 5.6). Genes: modA (Atu2561): Molybdate ABC transporter, substrate-binding protein; modB (Atu2562): Molybdate ABC transporter, permease protein; modC (Atu2563): Molybdate ABC transporter, ATP-binding protein.
